Reaction: CDP + Carbamoyl phosphate <-> CTP + Carbamate (SABIO-RK)

Enterococcus faecalis: carbamate kinase (EC 2.7.2.2).
  - Carbamoyl phosphate + CDP => CTP + Carbamate; rate law Rapid equilibrium random; pH 8, 30 °C; concentration(unknown compound) 0.015 mg/ml, Kd(CDP) 0.0026 ± 0.00018 M, Vmax 0.0004 ± 3.333e-05 mol s^-1 g^-1, Km(Carbamoyl phosphate) 0.0143 ± 0.0011 M, concentration(Mg2+) 0.001 M, Kd(Carbamoyl phosphate) 0.002 ± 0.00012 M, Km(CDP) 0.014 ± 0.00094 M